SynGO synapse annotation of Map1lc3a
Organism: Rattus norvegicus
Type: Gene Ontology causal activity model
Rationale: LC3a is found in synaptic proteomes. Table S2 contains proteins identified in PSD-associated lipid rafts.. Experimental description: Wistar rats (6-week-old males) were killed by decapitation and forebrains were dissected and stored at )80°C until use (p. 65)
Gene products: Map1lc3a

Annotated activities:
1. activity of Map1lc3a [PMID 21797867]
   occurs in: synapse (part of brain) [PMID 21797867]